MNXR109550: glutathione disulfide:2,6-dichlorohydroquinone (chlorinating)

Reaction: glutathione disulfide (MNXM1371191) + 2,3,6-trichlorohydroquinone (MNXM5434) + chloride (MNXM735978) = 2,3,5,6-tetrachlorohydroquinone (MNXM1622) + 2 glutathione (MNXM490899)
Mass and charge balanced.
Compounds:
- glutathione disulfide (MNXM1371191; chebi:58297), C20H30N6O12S2, charge -2, SMILES [NH3+][C@@H](CCC(=O)N[C@@H](CSSC[C@H](NC(=O)CC[C@H]([NH3+])C(=O)[O-])C(=O)NCC(=O)[O-])C(=O)NCC(=O)[O-])C(=O)[O-]
- 2,3,6-trichlorohydroquinone (MNXM5434; chebi:141023), C6H2Cl3O2, charge -1, SMILES [O-]C1=C(Cl)C(Cl)=C(O)C=C1Cl
- chloride (MNXM735978; chebi:17996), Cl, charge -1, SMILES [Cl-]
- 2,3,5,6-tetrachlorohydroquinone (MNXM1622; chebi:57994), C6Cl4O2, charge -2, SMILES [O-]C1=C(Cl)C(Cl)=C([O-])C(Cl)=C1Cl
- glutathione (MNXM490899; chebi:57925), C10H16N3O6S, charge -1, SMILES [NH3+][C@@H](CCC(=O)N[C@@H](CS)C(=O)NCC(=O)[O-])C(=O)[O-]
EC numbers: 1.21.4.5 (tetrachlorohydroquinone reductive dehalogenase); 1.8.99.-; 2.5.1.-

The same reaction in each source database:
- KEGG R05402 (glutathione disulfide:2,6-dichlorohydroquinone (chlorinating)): Tetrachlorohydroquinone + 2 Glutathione <=> 2,3,6-Trichlorohydroquinone + Glutathione disulfide + Hydrochloric acid
- MetaCyc TECH1REDHAL-RXN: 2,3,6-trichlorohydroquinone + chloride + glutathione disulfide <= 2,3,5,6-tetrachlorohydroquinone + 2 glutathione
- Rhea 56828: 2,3,6-trichlorohydroquinone + glutathione disulfide + chloride = 2,3,5,6-tetrachlorohydroquinone + 2 glutathione
- ModelSEED rxn03702 (R05402): 2 GSH + Tetrachlorohydroquinone = H+ + Cl- + Oxidized glutathione + 2,3,6-Trichlorohydroquinone
